MNXR200271: reaction in the MetaNetX namespace

Reaction: a holo [CorJ polyketide synthase] (MNXM1562803) + [CorL polyketide synthase] intermediate X (MNXM1562823) = [CorJ polyketide synthase] intermediate III (MNXM1562806) + [CorL polyketide synthase] intermediate IX (MNXM1562818)
Mass and charge balanced.
Compounds:
- a holo [CorJ polyketide synthase] (MNXM1562803; metacycM:CorJ), C14H25N3O8PS*2, charge -1, SMILES [*]N[C@@H](COP(=O)([O-])OCC(C)(C)[C@@H](O)C(=O)NCCC(=O)NCCS)C([*])=O
- [CorL polyketide synthase] intermediate X (MNXM1562823; metacycM:CorL-Intermediate-X), C44H66N4O14PS*2, charge -1, SMILES [*]N[C@@H](COP(=O)([O-])OCC(C)(C)[C@@H](O)C(=O)NCCC(=O)NCCSC(=O)C(C(=O)CC(=O)C(C)CC/C=C/NC(=O)OC)C(=O)/C(C)=C/C=C(\C)CCC/C(C)=C/C/C=C/C)C([*])=O
- [CorJ polyketide synthase] intermediate III (MNXM1562806; metacycM:CorJ-Intermediate-III), C25H40N4O12PS*2, charge -1, SMILES [*]N[C@@H](COP(=O)([O-])OCC(C)(C)[C@@H](O)C(=O)NCCC(=O)NCCSC(=O)CC(=O)C(C)CC/C=C/NC(=O)OC)C([*])=O
- [CorL polyketide synthase] intermediate IX (MNXM1562818; metacycM:CorL-Intermediate-IX), C33H51N3O10PS*2, charge -1, SMILES [*]N[C@@H](COP(=O)([O-])OCC(C)(C)[C@@H](O)C(=O)NCCC(=O)NCCSC(=O)CC(=O)/C(C)=C/C=C(\C)CCC/C(C)=C/C/C=C/C)C([*])=O

The same reaction in each source database:
- MetaCyc RXN-23765: [CorJ polyketide synthase] intermediate III + [CorL polyketide synthase] intermediate IX => [CorL polyketide synthase] intermediate X + a holo [CorJ polyketide synthase]
